Compound: poly-cis-Polyprenyl diphosphate
KEGG compound C04093

[Reactions]
* poly-cis-Polyprenyl diphosphate + Isopentenyl diphosphate <=> poly-cis-Polyprenyl diphosphate longer by one C5 unit + Diphosphate (R08400, EC 2.5.1.20)
